# ID3 (inhibitor of DNA binding 3)

Organism: Homo sapiens
Source: CollecTRI
Content: signed transcription factor to target gene interactions collected from curated and text-mined resources

Activated targets (4):
- HES1 (hes family bHLH transcription factor 1): GOA; PMID 17681138
- CDKN2A (cyclin dependent kinase inhibitor 2A): TFactS; PMID 17639499
- CDKN1A (cyclin dependent kinase inhibitor 1A): ExTRI, TFactS; PMID 17639499, 20191379, 22564737, 23342268
- FOXP3 (forkhead box P3): ExTRI, NTNU curated; PMID 21131965

Repressed targets (6):
- BGLAP (bone gamma-carboxyglutamate protein): ExTRI, NTNU curated; PMID 18287524
- TCF3 (transcription factor 3): ExTRI, TRRUST; PMID 20191379, 24492847
- EGR1 (early growth response 1): ExTRI, NTNU curated; PMID 23523789
- FAS (Fas cell surface death receptor): ExTRI, NTNU curated; PMID 10585876
- COL1A2 (collagen type I alpha 2 chain): ExTRI, TFactS; PMID 16126788
- ALPL (alkaline phosphatase, biomineralization associated): NTNU curated; PMID 18287524

Targets with no sign in the literature, counted as activated by default (26):
- ADIPOQ (adiponectin, C1Q and collagen domain containing): ExTRI; PMID 18669923
- BAX (BCL2 associated X, apoptosis regulator): ExTRI; PMID 19054058
- BMP2 (bone morphogenetic protein 2): ExTRI; PMID 21056086
- BMP4 (bone morphogenetic protein 4): ExTRI; PMID 10391928
- CDH1 (cadherin 1): ExTRI; PMID 19267405
- CDKN1B (cyclin dependent kinase inhibitor 1B): ExTRI; PMID 17404577, 18069898, 20191379, 23342268
- CKM (creatine kinase, M-type): ExTRI; PMID 9016574
- FGF2 (fibroblast growth factor 2): ExTRI; PMID 19477940
- GAST (gastrin): ExTRI; PMID 20830706
- ID2 (inhibitor of DNA binding 2): ExTRI; PMID 10391928
- ID3 (inhibitor of DNA binding 3): ExTRI; PMID 16394085, 18372118
- IL2RB (interleukin 2 receptor subunit beta): ExTRI; PMID 22210872
- INHBA (inhibin subunit beta A): ExTRI; PMID 16288215
- JUN (Jun proto-oncogene, AP-1 transcription factor subunit): ExTRI; PMID 23523789
- MAPK1 (mitogen-activated protein kinase 1): ExTRI; PMID 12087069
- MMP2 (matrix metallopeptidase 2): ExTRI; PMID 19267405
- NGF (nerve growth factor): ExTRI; PMID 9243590
- NOTCH1 (notch receptor 1): ExTRI; PMID 19605688
- NPTX1 (neuronal pentraxin 1): ExTRI; PMID 12167713
- PCSK1 (proprotein convertase subtilisin/kexin type 1): ExTRI; PMID 22564737
- PDLIM7 (PDZ and LIM domain 7): ExTRI; PMID 10575541
- RAG2 (recombination activating 2): ExTRI; PMID 17922653
- SMARCC1 (SWI/SNF related BAF chromatin remodeling complex subunit C1): ExTRI; PMID 15016815
- THBS1 (thrombospondin 1): ExTRI; PMID 16394085
- VCAM1 (vascular cell adhesion molecule 1): ExTRI; PMID 23042815
- VEGFA (vascular endothelial growth factor A): TRRUST; PMID 16926250
